MNXR163959: reaction in the MetaNetX namespace

Reaction: a reduced flavin (MNXM728238) + O2 (MNXM735438) + (+)-7-epi-12-oxojasmonoyl-L-phenylalanine (MNXM818391) = an oxidized flavin (MNXM729100) + (+)-7-epi-12-hydroxy-12-oxojasmonoyl-L-phenylalanine (MNXM818392) + H2O (WATER)
Not balanced or not checked.
Compounds:
- a reduced flavin (MNXM728238; chebi:62787), C12H11N4O2*, charge 0, SMILES [*]N1C2=CC(C)=C(C)C=C2NC2=C1NC(=O)NC2=O
- O2 (MNXM735438; chebi:15379), O2, charge 0, SMILES O=O
- (+)-7-epi-12-oxojasmonoyl-L-phenylalanine (MNXM818391; metacycM:CPD-19819), C21H24NO5, charge -1, SMILES O=CC/C=C\C[C@@H]1C(=O)CC[C@@H]1CC(=O)N[C@@H](CC1=CC=CC=C1)C(=O)[O-]
- an oxidized flavin (MNXM729100; chebi:60531), C12H8N4O2*, charge -1, SMILES [*]N1C2=CC(C)=C(C)C=C2N=C2C(=O)[N-]C(=O)N=C21
- (+)-7-epi-12-hydroxy-12-oxojasmonoyl-L-phenylalanine (MNXM818392; metacycM:CPD-19820), C21H23NO6, charge -2, SMILES O=C([O-])C/C=C\C[C@@H]1C(=O)CC[C@@H]1CC(=O)N[C@@H](CC1=CC=CC=C1)C(=O)[O-]
- H2O (WATER; mnx:WATER), H2O, charge 0, SMILES [H]O[H]

The same reaction in each source database:
- MetaCyc RXN-18486: (+)-7-epi-12-oxojasmonoyl-L-phenylalanine + a reduced [NADPH-hemoprotein reductase] + dioxygen => (+)-7-epi-12-hydroxy-12-oxojasmonoyl-L-phenylalanine + H2O + an oxidized [NADPH-hemoprotein reductase] + H+
